Summary of the current evidence on the role of JAK/STAT pathway in the pathogenesis of vasculitis
Contribution of Janus-Kinase/Signal Transduction Activator of Transcription Pathway in the Pathogenesis of Vasculitis: A Possible Treatment Target in the Upcoming Future. Roberto Bursi, et al. Front Pharmacol. 2021;12:635663. PMC8039124, FIGURE 1

Summary of the current evidence on the role of JAK/STAT pathway in the pathogenesis of vasculitis. TRM, Th1 and Th17 cells infiltrate the vessel wall and induce inflammation. Numerous cytokines are secreted by T cells and innate immunity cells and activate JAK/STAT pathway. Other cytokines, such as IL-17 are therefore produced an secreted, further amplifying the inflammatory response. The modulation of SOCS transcription may be another altered mechanism involved in the pathogenesis of vasculitides.
